Curated chemical-gene interactions, Comparative Toxicogenomics Database (part 12 of 13)
Organism: Mus musculus

- Glucagon analog inhibits the reaction [[Dietary Fats co-treated with the compound] results in increased negative regulation of superoxide dismutase activity], in Kidney (PMID 29988851)
- [the compound co-treated with Particulate Matter] affects negative regulation of superoxide dismutase activity, in Lung (PMID 23147376)
- [the compound co-treated with Vehicle Emissions] affects negative regulation of superoxide dismutase activity, in Lung (PMID 23147376)
- [the compound co-treated with Chlorpyrifos] affects neutrophil homeostasis, in Blood (PMID 33524429)
- Chlorpyrifos promotes the reaction [the compound results in increased neutrophil migration], in Liver (PMID 33524429)
- the compound results in increased neutrophil migration, in Liver (PMID 33524429)
- Alendronate inhibits the reaction [the compound results in increased nitric oxide biosynthetic process], in Hippocampus (PMID 30481507)
- Donepezil inhibits the reaction [the compound results in increased nitric oxide biosynthetic process], in Hippocampus (PMID 30481507)
- the compound results in decreased nitric oxide biosynthetic process, in Aorta (PMID 29059224)
- the compound results in increased nitric oxide biosynthetic process, in Hippocampus (PMID 30481507)
- the compound results in increased nitric oxide biosynthetic process, in Frontal Lobe (PMID 30481507)
- arachidonyl-2-chloroethylamide affects the reaction [[the compound results in increased nitric oxide metabolic process] which results in increased abundance of Nitric Oxide], in Neurons, Cell Line, Tumor (PMID 30607903)
- arachidonyl-2-chloroethylamide inhibits the reaction [[the compound affects nitric oxide metabolic process] which results in increased abundance of Nitric Oxide], in Neurons, Cell Line, Tumor (PMID 30607903)
- the compound affects nitric oxide metabolic process, in Neurons, Cell Line, Tumor (PMID 30607903)
- [the compound affects nitric oxide metabolic process] which results in increased abundance of Nitric Oxide, in Neurons, Cell Line, Tumor (PMID 30607903)
- the compound results in increased nitric oxide metabolic process, in Neurons, Cell Line, Tumor (PMID 30607903)
- [the compound results in increased nitric oxide metabolic process] which results in increased abundance of Nitric Oxide, in Neurons, Cell Line, Tumor (PMID 30607903)
- [the compound co-treated with Dietary Fats] affects one-carbon metabolic process, in Liver (PMID 29127188)
- [the compound co-treated with Dietary Fats] affects one-carbon metabolic process, in Plasma (PMID 29127188)
- [[the compound co-treated with Dietary Fats] affects one-carbon metabolic process] which results in decreased abundance of Glutathione, in Liver (PMID 29127188)
- [[the compound co-treated with Dietary Fats] affects one-carbon metabolic process] which results in decreased abundance of Methionine, in Liver (PMID 29127188)
- [[the compound co-treated with Dietary Fats] affects one-carbon metabolic process] which results in increased abundance of Homocysteine, in Plasma (PMID 29127188)
- [[the compound co-treated with Dietary Fats] affects one-carbon metabolic process] which results in increased abundance of S-Adenosylhomocysteine, in Liver (PMID 29127188)
- [[the compound co-treated with Dietary Fats] affects one-carbon metabolic process] which results in increased abundance of S-Adenosylhomocysteine, in Plasma (PMID 29127188)
- [[the compound co-treated with Dietary Fats] affects one-carbon metabolic process] which results in increased abundance of S-Adenosylmethionine, in Liver (PMID 29127188)
- the compound affects organelle organization, in Sertoli Cells, Mitochondria (PMID 30365938)
- the compound affects organelle organization, in Sertoli Cells, Endoplasmic Reticulum (PMID 30365938)
- the compound affects organelle organization, in Sertoli Cells, Cell Nucleus (PMID 30365938)
- the compound affects organelle organization, in Leydig Cells, Mitochondria (PMID 30365938)
- the compound affects organelle organization, in Leydig Cells, Endoplasmic Reticulum (PMID 30365938)
- vitexin inhibits the reaction [the compound affects organelle organization], in Sertoli Cells, Mitochondria (PMID 30365938)
- vitexin inhibits the reaction [the compound affects organelle organization], in Sertoli Cells, Endoplasmic Reticulum (PMID 30365938)
- vitexin inhibits the reaction [the compound affects organelle organization], in Sertoli Cells, Cell Nucleus (PMID 30365938)
- vitexin inhibits the reaction [the compound affects organelle organization], in Leydig Cells, Mitochondria (PMID 30365938)
- vitexin inhibits the reaction [the compound affects organelle organization], in Leydig Cells, Endoplasmic Reticulum (PMID 30365938)
- formononetin inhibits the reaction [the compound results in increased osteoclast differentiation], in Tibia, Epiphyses (PMID 35315182)
- the compound results in increased osteoclast differentiation, in Tibia, Epiphyses (PMID 35315182)
- Calcitriol inhibits the reaction [[the compound co-treated with Dietary Fats] results in increased osteoclast proliferation], in Femur, Osteoclasts (PMID 33450223)
- [the compound co-treated with Dietary Fats] results in increased osteoclast proliferation, in Femur, Osteoclasts (PMID 33450223)
- FeCl tetrakis-2-(triethyleneglycolmonomethylether)pyridylporphyrin inhibits the reaction [[the compound results in increased peptidyl-tyrosine modification] which results in increased abundance of 3-nitrotyrosine], in Pancreas (PMID 12477967)
- the compound results in increased peptidyl-tyrosine modification, in Pancreas (PMID 12477967)
- [the compound results in increased peptidyl-tyrosine modification] which results in increased abundance of 3-nitrotyrosine, in Pancreas (PMID 12477967)
- Resveratrol inhibits the reaction [the compound results in increased positive regulation of angiogenesis], in Eye, Retina (PMID 39719253)
- SIRT1 protein promotes the reaction [Resveratrol inhibits the reaction [the compound results in increased positive regulation of angiogenesis]], in Eye, Retina (PMID 39719253)
- the compound results in increased positive regulation of angiogenesis, in Eye, Retina (PMID 39719253)
- bafilomycin A1 inhibits the reaction [Resveratrol inhibits the reaction [the compound results in increased positive regulation of apoptotic process]], in Heart (PMID 24889822)
- [Dietary Fats co-treated with the compound] results in increased positive regulation of apoptotic process, in Insulin-Secreting Cells (PMID 33812996)
- NQO1 protein affects the reaction [the compound affects positive regulation of apoptotic process], in Pancreas, Insulin-Secreting Cells (PMID 23458895)
- NUS1 protein inhibits the reaction [[Dietary Fats co-treated with the compound] results in increased positive regulation of apoptotic process], in Insulin-Secreting Cells (PMID 33812996)
- Resveratrol inhibits the reaction [the compound results in increased positive regulation of apoptotic process], in Heart (PMID 24889822)
- Resveratrol inhibits the reaction [the compound results in increased positive regulation of apoptotic process], in Eye, Retina (PMID 39719253)
- SIRT1 protein promotes the reaction [Resveratrol inhibits the reaction [the compound results in increased positive regulation of apoptotic process]], in Eye, Retina (PMID 39719253)
- the compound affects positive regulation of apoptotic process, in Pancreas, Insulin-Secreting Cells (PMID 23458895)
- [the compound co-treated with Particulate Matter] affects positive regulation of apoptotic process, in Lung (PMID 23147376)
- [the compound co-treated with Vehicle Emissions] affects positive regulation of apoptotic process, in Lung (PMID 23147376)
- the compound results in increased positive regulation of apoptotic process, in Heart (PMID 24889822)
- the compound results in increased positive regulation of apoptotic process, in Eye, Retina (PMID 39719253)
- Resveratrol inhibits the reaction [the compound results in decreased positive regulation of autophagosome maturation], in Heart (PMID 24889822)
- the compound results in decreased positive regulation of autophagosome maturation, in Heart (PMID 24889822)
- pterostilbene inhibits the reaction [the compound results in increased positive regulation of cell death], in Insulin-Secreting Cells, Cell Line, Tumor (PMID 26700463)
- the compound results in increased positive regulation of cell death, in Insulin-Secreting Cells, Cell Line, Tumor (PMID 26700463)
- [Dietary Fats co-treated with the compound] results in increased positive regulation of cell population proliferation, in Glucagon-Secreting Cells (PMID 33812996)
- NUS1 protein inhibits the reaction [[Dietary Fats co-treated with the compound] results in increased positive regulation of cell population proliferation], in Glucagon-Secreting Cells (PMID 33812996)
- aucubin inhibits the reaction [[the compound co-treated with Dietary Fats] results in increased positive regulation of cellular response to oxidative stress], in Liver (PMID 35961541)
- [the compound co-treated with Dietary Fats] results in increased positive regulation of cellular response to oxidative stress, in Liver (PMID 35961541)
- bergenin inhibits the reaction [[the compound co-treated with Dietary Fats] results in increased positive regulation of cholesterol biosynthetic process], in Liver (PMID 37482253)
- Diethylhexyl Phthalate promotes the reaction [the compound results in increased positive regulation of cholesterol biosynthetic process], in Blood, Serum (PMID 31606821)
- [the compound co-treated with Dietary Fats] results in increased positive regulation of cholesterol biosynthetic process, in Liver (PMID 37482253)
- the compound results in increased positive regulation of cholesterol biosynthetic process, in Blood, Serum (PMID 31606821)
- Curcumin analog inhibits the reaction [the compound results in increased positive regulation of collagen biosynthetic process], in Kidney (PMID 28700904)
- Curcumin analog inhibits the reaction [the compound results in increased positive regulation of collagen biosynthetic process], in Myocardium (PMID 28700904)
- Curcumin inhibits the reaction [the compound results in increased positive regulation of collagen biosynthetic process], in Kidney (PMID 28700904)
- Curcumin inhibits the reaction [the compound results in increased positive regulation of collagen biosynthetic process], in Myocardium (PMID 28700904)
- the compound results in increased positive regulation of collagen biosynthetic process, in Kidney (PMID 28700904)
- the compound results in increased positive regulation of collagen biosynthetic process, in Myocardium (PMID 28700904)
- the compound results in increased positive regulation of feeding behavior (PMID 39299373)
- Resveratrol inhibits the reaction [the compound results in increased positive regulation of ferroptosis], in Eye, Retina (PMID 39719253)
- SIRT1 protein promotes the reaction [Resveratrol inhibits the reaction [the compound results in increased positive regulation of ferroptosis]], in Eye, Retina (PMID 39719253)
- the compound results in increased positive regulation of ferroptosis, in Eye, Retina (PMID 39719253)
- Dibutyl Phthalate promotes the reaction [[the compound co-treated with Dietary Fats] results in decreased positive regulation of glucose import], in Blood (PMID 29526571)
- L 783281 inhibits the reaction [Dibutyl Phthalate promotes the reaction [[the compound co-treated with Dietary Fats] results in decreased positive regulation of glucose import]], in Blood (PMID 29526571)
- L 783281 inhibits the reaction [[the compound co-treated with Dietary Fats] results in decreased positive regulation of glucose import], in Blood (PMID 29526571)
- [the compound co-treated with Dietary Fats] results in decreased positive regulation of glucose import, in Blood (PMID 29526571)
- [the compound co-treated with Dietary Fats] results in decreased positive regulation of glutathione peroxidase activity, in Liver (PMID 26522834)
- [the compound co-treated with Dietary Fats] results in decreased positive regulation of glutathione peroxidase activity, in Plasma (PMID 26522834)
- Diethylhexyl Phthalate promotes the reaction [the compound results in increased positive regulation of high-density lipoprotein particle clearance], in Blood, Serum (PMID 31606821)
- the compound results in increased positive regulation of high-density lipoprotein particle clearance, in Blood, Serum (PMID 31606821)
- [the compound co-treated with Dietary Fats] results in increased positive regulation of histone H3-K27 trimethylation, in Liver (PMID 29127188)
- Resveratrol inhibits the reaction [the compound results in increased positive regulation of histone H3-K9 acetylation], in Heart (PMID 24889822)
- the compound results in increased positive regulation of histone H3-K9 acetylation, in Heart (PMID 24889822)
- EPHX2 gene mutant form inhibits the reaction [the compound results in increased positive regulation of I-kappaB phosphorylation], in Kidney (PMID 21832210)
- the compound results in increased positive regulation of I-kappaB phosphorylation, in Kidney (PMID 21832210)
- Resveratrol inhibits the reaction [the compound results in increased positive regulation of inflammatory response], in Eye, Retina (PMID 39719253)
- SIRT1 protein promotes the reaction [Resveratrol inhibits the reaction [the compound results in increased positive regulation of inflammatory response]], in Eye, Retina (PMID 39719253)
- the compound results in increased positive regulation of inflammatory response, in Eye, Retina (PMID 39719253)
- [1-Deoxynojirimycin co-treated with Polysaccharides] inhibits the reaction [[Dietary Fats co-treated with the compound] results in decreased positive regulation of insulin secretion], in Serum (PMID 25446853)
- bergenin inhibits the reaction [[the compound co-treated with Dietary Fats] results in increased positive regulation of insulin secretion], in Blood, Serum (PMID 37482253)
- [Dietary Fats co-treated with the compound] results in decreased positive regulation of insulin secretion, in Serum (PMID 25446853)
- [Dietary Fats co-treated with the compound] results in increased positive regulation of insulin secretion, in Serum (PMID 33812996)
- NUS1 protein inhibits the reaction [[Dietary Fats co-treated with the compound] results in increased positive regulation of insulin secretion], in Serum (PMID 33812996)
- [the compound co-treated with Dietary Fats] results in increased positive regulation of insulin secretion, in Blood, Serum (PMID 37482253)
- 2,5-dihydroxybenzoic acid inhibits the reaction [[the compound co-treated with Niacinamide] results in increased positive regulation of lipid catabolic process], in Kidney (PMID 37120126)
- bergenin inhibits the reaction [[the compound co-treated with Dietary Fats] results in increased positive regulation of lipid catabolic process], in Kidney (PMID 37482253)
- Diethylhexyl Phthalate promotes the reaction [the compound results in increased positive regulation of lipid catabolic process], in Blood, Serum (PMID 31606821)
- Metformin inhibits the reaction [[the compound co-treated with Niacinamide] results in increased positive regulation of lipid catabolic process], in Kidney (PMID 37120126)
- Resveratrol inhibits the reaction [the compound results in increased positive regulation of lipid catabolic process], in Eye, Retina (PMID 39719253)
- SIRT1 protein promotes the reaction [Resveratrol inhibits the reaction [the compound results in increased positive regulation of lipid catabolic process]], in Eye, Retina (PMID 39719253)
- [the compound co-treated with Dietary Fats] results in increased positive regulation of lipid catabolic process, in Kidney (PMID 37482253)
- [the compound co-treated with Niacinamide] results in increased positive regulation of lipid catabolic process, in Kidney (PMID 37120126)
- the compound results in increased positive regulation of lipid catabolic process, in Blood, Serum (PMID 31606821)
- the compound results in increased positive regulation of lipid catabolic process, in Eye, Retina (PMID 39719253)
- Dibutyl Phthalate promotes the reaction [[the compound co-treated with Dietary Fats] results in increased positive regulation of lymphocyte chemotaxis], in Pancreas (PMID 29526571)
- L 783281 inhibits the reaction [Dibutyl Phthalate promotes the reaction [[the compound co-treated with Dietary Fats] results in increased positive regulation of lymphocyte chemotaxis]], in Pancreas (PMID 29526571)
- L 783281 inhibits the reaction [[the compound co-treated with Dietary Fats] results in increased positive regulation of lymphocyte chemotaxis], in Pancreas (PMID 29526571)
- [the compound co-treated with Dietary Fats] results in increased positive regulation of lymphocyte chemotaxis, in Pancreas (PMID 29526571)
- Curcumin analog inhibits the reaction [the compound results in increased positive regulation of macrophage chemotaxis], in Kidney (PMID 28700904)
- Curcumin inhibits the reaction [the compound results in increased positive regulation of macrophage chemotaxis], in Kidney (PMID 28700904)
- the compound results in increased positive regulation of macrophage chemotaxis, in Kidney (PMID 28700904)
- AKR1B1 protein promotes the reaction [the compound results in increased positive regulation of microglial cell migration], in Retina, Microglia (PMID 30682331)
- the compound results in increased positive regulation of microglial cell migration, in Retina, Microglia (PMID 30682331)
- the compound results in decreased positive regulation of multicellular organism growth (PMID 28700904)
- the compound results in decreased positive regulation of multicellular organism growth, in Body Regions (PMID 27542954)
- montelukast inhibits the reaction [the compound results in increased positive regulation of neuron apoptotic process], in Hippocampus (PMID 27702591)
- the compound results in increased positive regulation of neuron apoptotic process, in Hippocampus (PMID 27702591)
- NLRP3 protein promotes the reaction [[the compound co-treated with Dietary Fats] results in increased positive regulation of NLRP3 inflammasome complex assembly], in Coronary Vessels (PMID 27783111)
- [the compound co-treated with Dietary Fats] results in increased positive regulation of NLRP3 inflammasome complex assembly, in Coronary Vessels (PMID 27783111)
- [Dietary Fats co-treated with the compound] results in increased positive regulation of organ growth, in Kidney (PMID 29988851)
- Glucagon analog inhibits the reaction [[Dietary Fats co-treated with the compound] results in increased positive regulation of organ growth], in Kidney (PMID 29988851)
- 2-amino-6-boronohexanoic acid inhibits the reaction [the compound results in increased positive regulation of p38MAPK cascade], in Retina, Endothelial Cells (PMID 29673160)
- [Dietary Fats co-treated with the compound] results in increased positive regulation of p38MAPK cascade, in Heart (PMID 34310909)
- the compound results in increased positive regulation of p38MAPK cascade, in Retina (PMID 29673160)
- manganese(III)-tetrakis(4-benzoic acid)porphyrin inhibits the reaction [the compound results in increased positive regulation of post-translational protein modification], in Aorta (PMID 19833897)
- the compound results in increased positive regulation of post-translational protein modification, in Aorta (PMID 19833897)
- 5-Methoxypsoralen inhibits the reaction [the compound results in decreased positive regulation of protein serine/threonine kinase activity], in Hippocampus (PMID 34428446)
- the compound results in decreased positive regulation of protein serine/threonine kinase activity, in Hippocampus (PMID 34428446)
- Tadalafil inhibits the reaction [the compound results in decreased positive regulation of protein serine/threonine kinase activity], in Hippocampus (PMID 34428446)
- pterostilbene inhibits the reaction [the compound results in increased positive regulation of reactive oxygen species biosynthetic process], in Insulin-Secreting Cells, Cell Line, Tumor (PMID 26700463)
- the compound results in increased positive regulation of reactive oxygen species biosynthetic process, in Insulin-Secreting Cells, Cell Line, Tumor (PMID 26700463)
- NLRP3 protein promotes the reaction [[the compound co-treated with Dietary Fats] results in increased positive regulation of tight junction disassembly], in Coronary Vessels (PMID 27783111)
- [the compound co-treated with Dietary Fats] results in increased positive regulation of tight junction disassembly, in Coronary Vessels (PMID 27783111)
- bergenin inhibits the reaction [[the compound co-treated with Dietary Fats] results in increased positive regulation of triglyceride biosynthetic process], in Liver (PMID 37482253)
- [Dietary Fats co-treated with the compound] results in increased positive regulation of triglyceride biosynthetic process, in Liver (PMID 30129056)
- Diethylhexyl Phthalate promotes the reaction [the compound results in increased positive regulation of triglyceride biosynthetic process], in Blood, Serum (PMID 31606821)
- nuciferine inhibits the reaction [[Dietary Fats co-treated with the compound] results in increased positive regulation of triglyceride biosynthetic process], in Liver (PMID 30129056)
- [the compound co-treated with Dietary Fats] results in increased positive regulation of triglyceride biosynthetic process, in Liver (PMID 37482253)
- the compound results in increased positive regulation of triglyceride biosynthetic process, in Blood, Serum (PMID 31606821)
- [the compound co-treated with Particulate Matter] affects positive regulation of tumor necrosis factor production, in Lung (PMID 23147376)
- [the compound co-treated with Vehicle Emissions] affects positive regulation of tumor necrosis factor production, in Lung (PMID 23147376)
- EPHX2 gene mutant form inhibits the reaction [the compound inhibits the reaction [Acetylcholine inhibits the reaction [Phenylephrine results in increased positive regulation of vasoconstriction]]], in Kidney Glomerulus, Arterioles (PMID 21832210)
- [Indomethacin co-treated with Nitric Oxide deficiency] promotes the reaction [the compound inhibits the reaction [Acetylcholine inhibits the reaction [Phenylephrine results in increased positive regulation of vasoconstriction]]], in Kidney Glomerulus, Arterioles (PMID 21832210)
- the compound inhibits the reaction [Acetylcholine inhibits the reaction [Phenylephrine results in increased positive regulation of vasoconstriction]], in Kidney Glomerulus, Arterioles (PMID 21832210)
- linderalactone inhibits the reaction [the compound results in increased production of molecular mediator involved in inflammatory response], in Heart (PMID 37757635)
- the compound results in increased production of molecular mediator involved in inflammatory response, in Heart (PMID 37757635)
- asiatic acid inhibits the reaction [the compound results in increased prostaglandin biosynthetic process], in Kidney (PMID 30802477)
- asiatic acid inhibits the reaction [[the compound results in increased prostaglandin biosynthetic process] which results in increased abundance of Dinoprostone], in Kidney (PMID 30802477)
- asiatic acid promotes the reaction [Carnosine inhibits the reaction [the compound results in increased prostaglandin biosynthetic process]], in Kidney (PMID 30802477)
- asiatic acid promotes the reaction [Carnosine inhibits the reaction [[the compound results in increased prostaglandin biosynthetic process] which results in increased abundance of Dinoprostone]], in Kidney (PMID 30802477)
- Carnosine inhibits the reaction [the compound results in increased prostaglandin biosynthetic process], in Kidney (PMID 30802477)
- Carnosine inhibits the reaction [[the compound results in increased prostaglandin biosynthetic process] which results in increased abundance of Dinoprostone], in Kidney (PMID 30802477)
- the compound results in increased prostaglandin biosynthetic process, in Kidney (PMID 30802477)
- [the compound results in increased prostaglandin biosynthetic process] which results in increased abundance of Dinoprostone, in Kidney (PMID 30802477)
- the compound results in increased protein nitrosylation, in Aorta (PMID 29059224)
- Sodium Selenite promotes the reaction [[the compound co-treated with Dietary Fats] results in increased protein oxidation], in Liver (PMID 26522834)
- [the compound co-treated with Dietary Fats] results in increased protein oxidation, in Liver (PMID 26522834)
- N-(oxo-5,6-dihydrophenanthridin-2-yl)-N,N-dimethylacetamide hydrochloride inhibits the reaction [[the compound results in increased activity of PARP1 protein] which results in increased protein poly-ADP-ribosylation], in Bone Marrow Cells (PMID 27288104)
- N-(oxo-5,6-dihydrophenanthridin-2-yl)-N,N-dimethylacetamide hydrochloride inhibits the reaction [the compound results in increased protein poly-ADP-ribosylation], in Bone Marrow Cells (PMID 27288104)
- [the compound results in increased activity of PARP1 protein] which results in increased protein poly-ADP-ribosylation, in Skin (PMID 27288104)
- [the compound results in increased activity of PARP1 protein] which results in increased protein poly-ADP-ribosylation, in Bone Marrow Cells (PMID 27288104)
- the compound results in increased protein poly-ADP-ribosylation, in Skin (PMID 27288104)
- the compound results in increased protein poly-ADP-ribosylation, in Bone Marrow Cells (PMID 27288104)
- arachidonyl-2-chloroethylamide inhibits the reaction [the compound results in increased protein serine/threonine kinase activity], in Hippocampus (PMID 30607903)
- the compound results in increased protein serine/threonine kinase activity, in Hippocampus (PMID 30607903)
- Quercetin inhibits the reaction [the compound results in increased reactive nitrogen species metabolic process], in Embryo, Mammalian, Neural Tube (PMID 26887929)
- the compound results in increased reactive nitrogen species metabolic process, in Embryo, Mammalian, Neural Tube (PMID 26887929)
- asiatic acid inhibits the reaction [the compound results in increased reactive oxygen species biosynthetic process], in Kidney (PMID 30802477)
- asiatic acid promotes the reaction [Carnosine inhibits the reaction [the compound results in increased reactive oxygen species biosynthetic process]], in Kidney (PMID 30802477)
- Carnosine inhibits the reaction [the compound results in increased reactive oxygen species biosynthetic process], in Kidney (PMID 30802477)
- Carnosine promotes the reaction [asiatic acid inhibits the reaction [the compound results in increased reactive oxygen species biosynthetic process]], in Kidney (PMID 30802477)
- Exenatide inhibits the reaction [[the compound co-treated with Dietary Fats] results in increased reactive oxygen species biosynthetic process], in Pancreas, Insulin-Secreting Cells (PMID 27939242)
- Pioglitazone inhibits the reaction [the compound results in increased reactive oxygen species biosynthetic process], in Brain (PMID 29606029)
- puerarin inhibits the reaction [the compound results in increased reactive oxygen species biosynthetic process], in Hippocampus (PMID 26511841)
- puerarin inhibits the reaction [the compound results in increased reactive oxygen species biosynthetic process], in Cerebral Cortex (PMID 26511841)
- rhodioloside inhibits the reaction [the compound results in increased reactive oxygen species biosynthetic process], in Testis (PMID 31682803)
- [the compound co-treated with Dietary Fats] results in increased reactive oxygen species biosynthetic process, in Pancreas, Insulin-Secreting Cells (PMID 27939242)
- the compound results in increased reactive oxygen species biosynthetic process, in Hippocampus (PMID 26511841)
- the compound results in increased reactive oxygen species biosynthetic process, in Cerebral Cortex (PMID 26511841)
- the compound results in increased reactive oxygen species biosynthetic process, in Kidney (PMID 30802477)
- the compound results in increased reactive oxygen species biosynthetic process, in Testis (PMID 31682803)
- the compound results in increased reactive oxygen species biosynthetic process, in Brain (PMID 29606029)
- decursin inhibits the reaction [[the compound affects reactive oxygen species metabolic process] which results in increased abundance of Hydrogen Peroxide], in Sciatic Nerve (PMID 39299373)
- decursin inhibits the reaction [[the compound affects reactive oxygen species metabolic process] which results in increased abundance of Hydrogen Peroxide], in Ganglia, Spinal (PMID 39299373)
- decursin inhibits the reaction [[the compound affects reactive oxygen species metabolic process] which results in increased abundance of Hydrogen Peroxide], in Spinal Cord (PMID 39299373)
- SOD2 protein inhibits the reaction [the compound results in increased reactive oxygen species metabolic process], in Olfactory Receptor Neurons (PMID 20976160)
- the compound affects reactive oxygen species metabolic process, in Sciatic Nerve (PMID 39299373)
- the compound affects reactive oxygen species metabolic process, in Ganglia, Spinal (PMID 39299373)
- the compound affects reactive oxygen species metabolic process, in Spinal Cord (PMID 39299373)
- [the compound affects reactive oxygen species metabolic process] which results in increased abundance of Hydrogen Peroxide, in Sciatic Nerve (PMID 39299373)
- [the compound affects reactive oxygen species metabolic process] which results in increased abundance of Hydrogen Peroxide, in Ganglia, Spinal (PMID 39299373)
- [the compound affects reactive oxygen species metabolic process] which results in increased abundance of Hydrogen Peroxide, in Spinal Cord (PMID 39299373)
- [the compound co-treated with Dietary Fats] affects reactive oxygen species metabolic process, in Kidney (PMID 39265716)
- [[the compound co-treated with Dietary Fats] affects reactive oxygen species metabolic process] which results in increased abundance of Reactive Oxygen Species, in Kidney (PMID 39265716)

Compound: Streptozocin (MeSH D013311)
